Hydrogen Sulfide
Gallus gallus, Comparative Toxicogenomics Database, MeSH D006862

Hydrogen Sulfide results in increased expression of mRNA:
- ANGPTL7, ANXA11, ATCAY, C1ORF186, CASP1, CASP14, CD1C, CD79B, CLC2DL4, CNOT7, COL6A6, CRIP1, DFNA5, DSE, ELOVL3, FAIM2, FAM132A, FAM20CL, FGB, GPR174, HSP90AA1, HSPA8, IL10, IL18, IL1B, IL4, IL9R, NFKBIA, NKRF, NLRP3, POPDC1, RBBP7, RSRP1, TIMD4, TLR7, TRAF6 (PMID 31352103)

Hydrogen Sulfide results in decreased expression of mRNA:
- ADAMTS1, AMER2, AMZ2, ARL5B, BF2, CDIN1, CLSTN2, DNAH5, E2F3, EMB, ENTPD8, EXTL2, FBXL7, GBP, GRIP1, H3C33, IFNG, IL12B, INTS5, IRF1, ISPD (PMID 31352103)

Hydrogen Sulfide results in increased expression of protein:
- IL18, IL1B, MYD88, NLRP3, TLR7, TRAF6 (PMID 31352103)

Hydrogen Sulfide results in increased secretion of protein:
- IL10, IL4 (PMID 31352103)

Hydrogen Sulfide results in increased phosphorylation of protein:
- NFKBIA, RELA (PMID 31352103)

Hydrogen Sulfide results in increased cleavage of protein:
- CASP1 (PMID 31352103)

Hydrogen Sulfide results in decreased secretion of protein:
- IFNG (PMID 31352103)

Interactions in context:
- [Air Pollutants results in increased abundance of Hydrogen Sulfide] which results in increased expression of CYBB mRNA (PMID 30005195)
- [Air Pollutants results in increased abundance of Hydrogen Sulfide] which results in increased expression of CYBB protein (PMID 30005195)
- [Air Pollutants results in increased abundance of Hydrogen Sulfide] which results in increased expression of DNAJC2 mRNA (PMID 30005195)
- [Air Pollutants results in increased abundance of Hydrogen Sulfide] which results in decreased expression of HK2 mRNA (PMID 30005195)
- [Air Pollutants results in increased abundance of Hydrogen Sulfide] which results in decreased expression of HK2 protein (PMID 30005195)
- [Air Pollutants results in increased abundance of Hydrogen Sulfide] which results in increased expression of HSPA2 mRNA (PMID 30005195)
- [Air Pollutants results in increased abundance of Hydrogen Sulfide] which results in increased expression of HSPB1 mRNA (PMID 30005195)
- [Air Pollutants results in increased abundance of Hydrogen Sulfide] which results in increased expression of HSPD1 mRNA (PMID 30005195)
- [Air Pollutants results in increased abundance of Hydrogen Sulfide] which results in decreased expression of IFNG mRNA (PMID 30005195)
- [Air Pollutants results in increased abundance of Hydrogen Sulfide] which results in decreased expression of IL10 mRNA (PMID 30005195)
- [Air Pollutants results in increased abundance of Hydrogen Sulfide] which results in increased expression of IL17A mRNA (PMID 30005195)
- [Air Pollutants results in increased abundance of Hydrogen Sulfide] which results in increased expression of IL1B mRNA (PMID 30005195)
- [Air Pollutants results in increased abundance of Hydrogen Sulfide] which results in decreased expression of IL2 mRNA (PMID 30005195)
- [Air Pollutants results in increased abundance of Hydrogen Sulfide] which results in decreased expression of IL4 mRNA (PMID 30005195)
- [Air Pollutants results in increased abundance of Hydrogen Sulfide] which results in increased expression of IL6 mRNA (PMID 30005195)
- [Air Pollutants results in increased abundance of Hydrogen Sulfide] which results in increased expression of IL8L2 mRNA (PMID 30005195)
- [Air Pollutants results in increased abundance of Hydrogen Sulfide] which results in increased expression of NFKB1 mRNA (PMID 30005195)
- [Air Pollutants results in increased abundance of Hydrogen Sulfide] which results in increased expression of NOS2 mRNA (PMID 30005195)
- [Air Pollutants results in increased abundance of Hydrogen Sulfide] which results in increased expression of NOS2 protein (PMID 30005195)
- [Air Pollutants results in increased abundance of Hydrogen Sulfide] which results in decreased expression of PDHX mRNA (PMID 30005195)
- [Air Pollutants results in increased abundance of Hydrogen Sulfide] which results in decreased expression of PDHX protein (PMID 30005195)
- [Air Pollutants results in increased abundance of Hydrogen Sulfide] which results in increased expression of PTGS2 mRNA (PMID 30005195)
- [Air Pollutants results in increased abundance of Hydrogen Sulfide] which results in increased expression of PTGS2 protein (PMID 30005195)
- [Air Pollutants results in increased abundance of Hydrogen Sulfide] which results in decreased expression of SDHB mRNA (PMID 30005195)
- [Air Pollutants results in increased abundance of Hydrogen Sulfide] which results in decreased expression of SDHB protein (PMID 30005195)
- [Air Pollutants results in increased abundance of Hydrogen Sulfide] which results in increased expression of TNF mRNA (PMID 30005195)
- [Air Pollutants results in increased abundance of Hydrogen Sulfide] which results in decreased expression of UCP3 mRNA (PMID 30005195)
- [Air Pollutants results in increased abundance of Hydrogen Sulfide] which results in decreased expression of UCP3 protein (PMID 30005195)

Effects on cell and tissue processes:
- [Air Pollutants results in increased abundance of Hydrogen Sulfide] which results in increased inflammatory response, in Blood, Lymphocytes (PMID 30005195)
- [Air Pollutants results in increased abundance of Hydrogen Sulfide] which results in increased reactive oxygen species biosynthetic process, in Blood, Lymphocytes (PMID 30005195)
